Pathway figure: Plant (monocot) starch synthesis
Paper: Domestication and the storage starch biosynthesis pathway: signatures of selection from a whole sorghum genome sequencing strategy. Bradley C. Campbell, et al. Plant Biotechnol J. 2016 Dec;14(12):2240-2253. PMC5103234, Figure 1
Text mining of the figure suggests these Homo sapiens genes: SENP3, WDTC1, FST, SLC4A1

Caption: Plant (monocot) starch synthesis. Diagram of the reactions involved in starch synthesis. Arrows represent single or groups of enzymes that convert one metabolite to another. The primary starch synthesis pathway from sucrose to starch is represented by bold arrows (SSP‐1). Other pathways examined in this study from fructose to starch (SSP‐2) and glucose to starch (SSP‐3) in sink tissues are represented by and , respectively. Expressed genes for the primary pathway have been sorted according to the Pathway Pleiotropy Index (PPI; Ramsay et al., ), with CDS values calculated across all lines for π, Tajima's D and F ST (Landraces vs wild and weedy). Genes under purifying selection are represented with a (■) and under balancing selection with a (★).
